T-LGL Survival Network 2008 (SBML model, repository KevinJChen/cellcollective) (part 1 of 2)

Publication: PMID 18852469

T cell large granular lymphocyte (T-LGL) leukemia features a clonal expansion of antigen-primed, competent, cytotoxic T lymphocytes (CTL). To systematically understand signaling components that determine the survival of CTL in T-LGL leukemia, we constructed a T-LGL survival signaling network by integrating the signaling pathways involved in normal CTL activation and the known deregulations of survival signaling in leukemic T-LGL. This network was subsequently translated into a predictive, discrete, dynamic model. Our model suggests that the persistence of IL-15 and PDGF is sufficient to reproduce all known deregulations in leukemic T-LGL. This finding leads to the following predictions: (i) Inhibiting PDGF signaling induces apoptosis in leukemic T-LGL. (ii) Sphingosine kinase 1 and NF?B are essential for the long-term survival of CTL in T-LGL leukemia. (iii) NF?B functions downstream of PI3K and prevents apoptosis through maintaining the expression of myeloid cell leukemia sequence 1. (iv) T box expressed in T cells (T-bet) should be constitutively activated concurrently with NF?B activation to reproduce the leukemic T-LGL phenotype. We validated these predictions experimentally. Our study provides a model describing the signaling network involved in maintaining the long-term survival of competent CTL in humans. The model will be useful in identifying potential therapeutic targets for T-LGL leukemia and generating long-term competent CTL necessary for tumor and cancer vaccine development.

Compartments: extracellular; cytosol

Species
- TAX: symbol S_20; in extracellular; fixed. External activator in the 2008 T-LGL Survival Signaling Network
- Stimuli2: symbol S_24; in extracellular; fixed. External activator in the 2008 T-LGL Survival Signaling Network
- IFNG [extracellular]: symbol S_27; fixed. External Activator in the 2008 T-LGL Survival Signaling Network
- Stimuli: symbol S_35; in extracellular; fixed. External activator in the 2008 T-LGL Survival Signaling Network
- PDGF: symbol S_56; in extracellular; fixed. External activator in the 2008 T-LGL Survival Signaling Network
- CD45: symbol S_57; in extracellular; fixed. Protein Tyrosine Phosphatase, receptor type, C UniProt ID: P08575
- IL15: symbol S_59; in extracellular; fixed. External activator in the 2008 T-LGL Survival Signaling Network
- IL2RAT: symbol S_1; in cytosol; initial 0; levels 0-1. transcript of interleukin 2 recoptor, alpha
- NFAT: symbol S_2; in cytosol; initial 0; levels 0-1. nuclear factor of activated T-cells, cytoplasmic, calcineurin-dependent (NFAT homolog)
- Proliferation: symbol S_3; in cytosol; initial 0; levels 0-1. Cell Event [1]
- FasL: symbol S_4; in cytosol; initial 0; levels 0-1. Fas ligand (TNF superfamily, member 6) UniProt Accession ID: P48023
- IL2RB: symbol S_5; in cytosol; initial 0; levels 0-1. Formation of the interleukin 2 low affinity receptor complex with interleukin 2 receptor, beta, gamma, also response to interleukin 15 UniProt Accession ID: P14784
- Cytoskeleton_signaling: symbol S_6; in cytosol; initial 0; levels 0-1. Indication of the cellular activities
- IL2RA: symbol S_7; in cytosol; initial 0; levels 0-1. Formation of the interleukin 2 high affinity receptor complex with the interleukin 2 receptor: alpha, beta, gamma
- FLIP: symbol S_8; in cytosol; initial 0; levels 0-1. FLICE inhibitory protein/ CASP8 and FADD-like apoptosis regulator For more info:
- IL2RBT: symbol S_9; in cytosol; initial 0; levels 0-1. transcript of interleukin 2 receptor, beta; presence of the interleukin 2 low affinity receptor complex; also response to interleukin 15
- FYN: symbol S_10; in cytosol; initial 0; levels 0-1. FYN oncogene related to SRC, FGR, YES
- MEK: symbol S_11; in cytosol; initial 0; levels 0-1. mitogen-activated protein kinase kinase 1 MAP2K5: UniProt Accession ID: Q13163 MAP2K6: UniProt Accession ID: P52564 MAP2K3: UniProt Accession ID: P467
- RANTES: symbol S_12; in cytosol; initial 0; levels 0-1. CCL5 chemokine (C-C motif) ligand 5 RANTES Overexpression; elevation in patient sera 9 UniProt AccessionID: P13501 CCL3 chemokine (C-C motif) ligand 3 MIP-1-alp
- SOCS: symbol S_13; in cytosol; initial 0; levels 0-1. Cytokine inducible SH2-containing protein [Homo sapiens (human)]
- CREB: symbol S_14; in cytosol; initial 0; levels 0-1. cAMP responsive element binding protein 1 Cyclic AMP-responsive element-binding protein 1 UniProt ID: P16220 Gene Name: CREB1
- Caspase: symbol S_15; in cytosol; initial 0; levels 0-1. Caspase3, Apoptosis cysteine related peptidase UniProt Accession ID: P42574
- IAP: symbol S_16; in cytosol; initial 0; levels 0-1. baculoviral IAP repeat-containing 2 (BIRC2) UniProt Accession ID: Q13490 baculoviral IAP repeat-containing 3 (BIRC3) UniProt Accession ID: Q13489 baculoviral IAP repeat-containing 4 (BIRC4)
- P27: symbol S_17; in cytosol; initial 0; levels 0-1. cyclin-dependent kinase inhibitor 2B (CDKN2B) UniProt Accession ID: P42772 cyclin-dependent kinase inhibitor 1A (CDKN1A) UniProt Accession ID: Q6FI05 cyclin-dependent kinase inhibitor 1B (CDKN1B) UniProt
- ERK: symbol S_18; in cytosol; initial 0; levels 0-1. From the paper [1]: MAPK1 = mitogen-activated protein kinase 1 UniProt ID: P28482 Gene Name: MAPK1 Gene ID: 5594 MAPK3 = mitogen-activated protein kinase 3
- TPL2: symbol S_19; in cytosol; initial 0; levels 0-1. Mitogen-activated protein kinase kinase kinase 8 [Homo sapiens (human)] UniProt Accession ID: P41279
- FasT: symbol S_21; in cytosol; initial 0; levels 0-1. transcript of Fas (TNF receptor superfamily, member 6)
- PDGFR: symbol S_22; in cytosol; initial 0; levels 0-1. platelet-derived growth factor receptor, alpha polypeptide UniProt AccessionID: P09619
- GPCR: symbol S_23; in cytosol; initial 0; levels 0-1. G protein coupled receptors (mouse) UniProt AccessionID: P35413
- TNF: symbol S_25; in cytosol; initial 0; levels 0-1. tumor necrosis factor (TNF superfamily, member 2) UniProt Accession ID: P01375
- Ceramide: symbol S_26; in cytosol; initial 0; levels 0-1. Ceramide, a small molecule for more info: http://www.ncbi.nlm.nih.gov/mesh/68002518
- STAT3: symbol S_28; in cytosol; initial 0; levels 0-1. signal transducer and activator of transcription 3 (acute-phase response factor) (STAT3) UniProt Accession ID: P40763 Gene Name: STAT3 Gene ID: 6774 signal tra
- IFNG [cytosol]: symbol S_29; initial 0; levels 0-1. Interferon, gamma [Homo sapiens(human)] UniProt Accession ID: P01579 Gene
- TRADD: symbol S_30; in cytosol; initial 0; levels 0-1. TNFRSF1A-associated via death domain [Homo sapiens (human)]
- A20: symbol S_31; in cytosol; initial 0; levels 0-1. Tumor necrosis factor, alpha-induced protein 3 UniProt Accession ID: P21580
- DISC: symbol S_32; in cytosol; initial 0; levels 0-1. Death inducing signaling complex UniProt AcessionID: O14763 For more info: http://www.ncbi.nlm.nih.gov/mesh/?term=death+inducing+signaling+complex
- NFKB: symbol S_33; in cytosol; initial 0; levels 0-1. nuclear factor of kappa light polypeptide gene enhancer in B-cells 1 & RELA
- GZMB: symbol S_34; in cytosol; initial 0; levels 0-1. Granzyme B (granzyme 2, cytotoxic T-lymphocyte-associated serine esterase 1) [Homo sapiens (human)]
- MCL1: symbol S_36; in cytosol; initial 0; levels 0-1. myeloid cell leukemia sequence 1 (BCL2-related) UniProt AccessionID: Q07820 For more info:
- TBET: symbol S_37; in cytosol; initial 0; levels 0-1. T-box expressed in T cells T-box 21 (TBX21) UniProt Accession ID: Q9UL17
- PLCG1: symbol S_38; in cytosol; initial 0; levels 0-1. Phospholipase C, gamma 1 UniProt Accession ID: Q4LE43
- LCK: symbol S_39; in cytosol; initial 0; levels 0-1. lymphocyte specific Src-family protein tyrosine kinase p56lck UniProt ID: P06239 Gene Name: LCK
- BID: symbol S_40; in cytosol; initial 0; levels 0-1. BH3 interacting domain death agonist [Homo sapiens (human)] UniProt Accession ID: P55957
- SPHK1: symbol S_41; in cytosol; initial 0; levels 0-1. sphingosine kinase 1 UniProt AccessionID: Q9NYA1 Fore more info: http://www.ncbi.nlm.nih.gov/mesh/67022648
- TCR: symbol S_42; in cytosol; initial 0; levels 0-1. Zeta-chain (TCR) associated protein kinase 70kDa [Homo sapiens(human)]
- JAK: symbol S_43; in cytosol; initial 0; levels 0-1. Janus kinase 1 (a protein tyrosine kinase) UniProt AccessionID: P23458 Janus kinase 2 (a protein tyrosine kinase) UniProt AccessionI
- IL2: symbol S_44; in cytosol; initial 0; levels 0-1. Interleukin 2 [Homo sapiens (human)]
- CTLA4: symbol S_45; in cytosol; initial 0; levels 0-1. cytotoxic T-lymphocyte-associated protein 4 UniProt AccessionID: P16410 Gene Name: CTLA4